Relations of Homo sapiens LINC01285 in Comparative Toxicogenomics Database, through Pathway Commons

LINC01285 is affected by Aflatoxin B2 alpha [PMID 30157460]; benzo[a]pyrene [PMID 30157460].